Organism: Leishmania major

Sub-pathway: alpha-D-mannose 1-phosphate from D-fructose 6-phosphate
Step 2 of 2: Phosphomannomutase, gene pmm, UniProt Q4Q1M7, EC 5.4.2.8
  D-mannose 6-phosphate => alpha-D-mannose 1-phosphate [RHEA:11140]
  Cofactors: Mg(2+)
  Location: Cytoplasm
  Function: Catalyzes the conversion of mannose-6-phosphate (M6P) to mannose-1-phosphate (M1P), the precursor for the synthesis of GDP-mannose (By similarity). Glucose-1,6-bisphosphate (G1,6P) is essential for the activity (By similarity). Required for virulence (PubMed:16963079). Involved in the biosynthesis of mannose-containing glycoconjugates including lipophosphoglycans (LPGs), proteophosphoglycans (PPGs), glycosylphosphatidylinositol (GPI)-anchored proteins, glycoinositolphospholipids (GIPLs) and N-glycans (By similarity). Involved in the synthesis of the GDP-mannose and dolichol-phosphate-mannose required for a number of critical mannosyl transfer reactions (By similarity).
  Evidence for the pathway: by similarity

Pathway: GDP-alpha-D-mannose biosynthesis (nucleotide-sugar biosynthesis) in Leishmania major.
